One subsystem of OptFlux repository model iAK692, a genome-scale metabolic model of an organism that the file does not name: 2 reactions.

reaction | equation | compartment | EC | gene rule | PMID
o2detex | O2- [cytosol] => O2- [extra_organism] | several | - | - | -
Boundary reactions, extra_organism, leaves the system: O2-.

Subsystem: Superoxide anion exchange